SynGO synapse annotation of Ogt
GO-CAM causal activity model. Organism: Mus musculus.
Rationale: OGT is enriched in the postsynaptic density fraction of excitatory synapses as shown by cell fractionation and immunoblot analysis (Fig 1A,B) and by colocalization with the postsynaptic marker protein PSD-95 (Fig. 1C). From the resolution of light microscopy, one cannot discriminate between pre-and postsynaptic localization. Another group (Akimoto et al. (2003) PMID: 12618343) has shown in the cerebellum that OGT is pre-and postsynaptic. An immunoblot of the antibody is shown in Fig. 1A. 12/02/2021 Dnyanada: Due to low resolution and lack of a presynaptic marker in the staining (to negate presynaptic localisation, Figure 1C), the term "synapse" was chosen. However, one must account for the enrichment of OGT in PSD fractionation as well as its crucial role in regulating postsynaptic AMPAR expression (SynGO ID: 4521) in favour of its postsynaptic localisation.. Experimental description: We developed a mouse model where OGT was deleted genetically from mature brain neurons in vivo... (p. 1685) (PMID 26989246)

Annotated activities:
1. activity of Ogt [cell fractionation, cell-based assay, cell-free assay, confocal microscopy, immunodetection assay, qualitative western immunoblotting: PMID 28143929]
   occurs in: synapse (part of glutamatergic synapse (part of hippocampal formation)) [PMID 28143929]

Gene products: Ogt